Organism: Dechloromonas aromatica RCB
Source: RegPrecise 3
Regulator type: Transcription factor
Regulation mode: repressor
Size: 1 genes in 1 operons
Method: comparative genomics reconstruction; positions are relative to the first gene's start codon

Regulated operons:
Operon nrdJa
  Site: GCACTATATCTAGTAG at -75 (score 4.8)
  nrdJa (Daro_0964): Ribonucleotide reductase of class II (coenzyme B12-dependent) (EC 1.17.4.1)

Regulon: NrdR regulon
Biological process: Deoxyribonucleotide biosynthesis
Effector: Deoxyribonucleotides
Regulator family: NrdR
Regulator locus tag: Daro_0604
Regulog: NrdR - Various betaproteobacteria
